Phosphatidylethanolamine biosynthesis in Colwellia psychrerythraea (strain 34H / ATCC BAA-681) (Vibrio psychroerythus)

Class: Phospholipid metabolism

Sub-pathway: phosphatidylethanolamine from CDP-diacylglycerol
Step 2 of 2: Phosphatidylserine decarboxylase proenzyme, gene psd (CPS_4381), UniProt Q47VZ2, EC 4.1.1.65
  a 1,2-diacyl-sn-glycero-3-phospho-L-serine + H(+) = a 1,2-diacyl-sn-glycero-3-phosphoethanolamine + CO2 [RHEA:20828]
  Cofactors: pyruvate
  Location: Cell membrane; Peripheral membrane protein
  Function: Catalyzes the formation of phosphatidylethanolamine (PtdEtn) from phosphatidylserine (PtdSer).
  Evidence for the pathway: by sequence model
